tcf7 (ZFIN:ZDB-GENE-050222-4)
GO-CAM causal activity model. Organism: Danio rerio.

Annotated activities:
- tcf7 acts causally upstream of or within spinal cord dorsal/ventral patterning [PMID 18062957]
- tcf7 acts causally upstream of or within fin development [PMID 18065431]
- tcf7 acts causally upstream of or within pectoral fin development [PMID 18065431]